Automatic matches of the figure's words to Homo sapiens gene names (unchecked): PEPC, CS, HLA-DRB1

Caption: Simplified metabolism of Lupinus albus nodules and cluster roots under P and N deficiencies. In summary, sucrose is transported from the shoot via the phloem, and glycolysis is activated in both the symbiotic cells and the cluster root cells to increase the amount of malate and OAA, which are integrated into the TCA cycles running in both mitochondria and symbiosomes. In cluster root cells, malate is also secreted to the soil through a specific transporter and may be transported via xylem to fuel the symbiotic cell and to the aerial organs. In nodules, there is an upregulation of MDH, while in cluster roots PEPC is the principal upregulated glycolysis enzyme. In cluster roots, formate is produced by an upregulation of FORM, which leads to activation of the THF pathway, which produces ethylene. Formate is also used to synthesize malate by MS. Phospholipid degradation occurs to provide Pi and Ac-CoA, which in turn combines with OAA to yield citrate catalyzed by CS, or with glyoxylate to form malate by MS. Malate and citrate keep a balance mediated by the TCA cycles and several enzymes, inducing ACL, MDH, MS, and CS. Citrate is mainly produced in the mitochondrion and secreted to the soil through permeable channels. This process is associated with a membrane H+ ATPase, and protons are also released, leading to soil acidification. Additionally, APases are secreted to the soil. The combined action of carboxylates, the acidification of the medium, and the secreted APases is capable of mobilizing unavailable P in the soil and generate Pi, which is co-transported with protons into the root cell. Pi can reach the symbiotic cell by absorption through the nodule surface or, mainly, be transported via xylem. Pi is needed in the first place for the synthesis of nitrogenase RNA, which has a very high turnover. Carboxylates also chelate cations that bind to P, mainly Fe3+, which is reduced to Fe2+ by a plasma membrane Fe(III)R and enters the cell via a Fe2+ transporter. Other micronutrients are also mobilized and enter the root cell together with Fe2+. The nutrients are transported to the symbiotic cell and the rest of the plant via xylem. In the nodule, O2 permeates the cortex to bind leghemoglobin, controlling the right levels for nitrogenase functioning in the symbiosome, which produces NH3 that exits the symbiosome and is protonated in the symbiotic cell and then converted to Asn and Gln in a process catalized by several enzymes GS, GOGAT, AAT, and AS. Asn and Gln are transported to the plant, including the cluster root cells, where, among other functions, they are converted to Asp that enters the mitochondrion to fuel the TCA cycle through OAA, and to Glu that is converted to 2-OG and also enters the TCA cycle. Lupin cluster roots are also capable of secreting proteases that degrade organic N to amino acids and small di- and tri-peptides that enter the root cell through membrane transporters. Red arrows indicate the transport of Pi, malate, and nutrients to the symbiotic cell and the shoots. Green arrows indicate transport of Asn and Gln. Abbreviations: 2-OG, 2-oxoglutarate; AA, amino acids; AAT, aspartate aminotransferase; ACL, ATP citrate lyase; Ac-CoA, acetyl CoA; APase, acid phosphatase; AS, asparagine synthetase; CS, citrate synthase; F(III)R, F3+ reductase; FORM, formamidase; GOGAT, Glu synthase; GS, Gln synthetase; Lb, leghemoglobin; MDH, malate dehydrogenase; MS, malate synthase; N2ase, nitrogenase; OAA, oxaloacetate; Pase, protease; PEP, phosphoenolpyruvate; PEPC, phosphoenolpyruvate carboxylase; PL, phospholipids; PLA1, phospholipase A; PK, PEP kinase; SP, small peptides; SS, sucrose synthase; TCA, tricarboxylic acid; THF pathway, tetrahydrofolate pathway.
Paper: Nitrogen and Phosphorus Interplay in Lupin Root Nodules and Cluster Roots. José J. Pueyo, et al. Front Plant Sci. 2021;12:644218. PMC7966414, F1
Pathway figure: Simplified metabolism of Lupinus albus nodules and cluster roots under P and N deficiencies
